Reaction class: C1b-C5a:*-O5a:C5a+C8y-C6a+C8y; C5a-C6a:S2a+*-*+O6a:C1b+O5a-C5a+O6a
KEGG reaction class RC01655 (atom-type changes at the reaction centre, the different atoms and the matched atoms)

Substrate-product pairs
- 3,5-Dihydroxyphenylacetyl-CoA / 3,5-Dihydroxyphenylglyoxylate

Reactions
- 3,5-Dihydroxyphenylacetyl-CoA + Oxygen <=> 3,5-Dihydroxyphenylglyoxylate + CoA (R06624)
